Pathway figure: Biosynthesis of Firefly Luciferin in Adult Lantern: Decarboxylation of ʟ-Cysteine is a Key Step for Benzothiazole Ring Formation in Firefly Luciferin Synthesis
Paper: Biosynthesis of Firefly Luciferin in Adult Lantern: Decarboxylation of ʟ-Cysteine is a Key Step for Benzothiazole Ring Formation in Firefly Luciferin Synthesis. Yuichi Oba, et al. PLoS One. 2013;8(12):e84023. PMC3877152, F11

Caption: . Proposed biosynthetic pathway of firefly luciferin in the lantern of adult firefly.
